MNXR105011: reaction in the MetaNetX namespace

Reaction: U2ga HP + acyl carrier protein = Octadecanoyl-ACP (n-C18:0ACP) + UDP-2-hydroxyoctadecanoyl-D-glucosamine
Not balanced or not checked.
Compounds:
- U2ga HP (MNXM13202; biggM:u2ga_HP)
- acyl carrier protein (named as in the source reaction)
- Octadecanoyl-ACP (n-C18:0ACP) (MNXM3075; biggM:ocdcaACP), C29H55N2O8PS*, charge -1, SMILES [*]OP(=O)([O-])OCC(C)(C)C(O)C(=O)NCCC(=O)NCCSC(=O)CCCCCCCCCCCCCCCCC
- UDP-2-hydroxyoctadecanoyl-D-glucosamine (MNXM92707; biggM:u2hga_HP)

The same reaction in each source database:
- BiGG U2GAAT2: Acyl carrier protein + U2ga HP = Octadecanoyl-ACP (n-C18:0ACP) + UDP-2-hydroxyoctadecanoyl-D-glucosamine
